MNXR148334: ATP:acylglycerol 3-phosphotransferase

Reaction: glyceride (MNXM10585) + ATP (MNXM3) = ADP (MNXM40333) + Acyl-sn-glycerol 3-phosphate (MNXM728515)
Not balanced or not checked.
EC numbers: 2.7.1.94 (acylglycerol kinase)

The same reaction in each source database:
- KEGG R03754 (ATP:acylglycerol 3-phosphotransferase): ATP + Acylglycerol <=> ADP + Acyl-sn-glycerol 3-phosphate
